(~{s})-(4-Fluoranyl-2-Propyl-Phenyl)-(1~{h}-Imidazol-2-Yl)methanol
Type: chemical
Organism: Homo sapiens
Identifier: CID:126961334

Targets:
(~{s})-(4-Fluoranyl-2-Propyl-Phenyl)-(1~{h}-Imidazol-2-Yl)methanol (chemical) down-regulates the activity of F2RL1 by chemical inhibition. PMID 28445455